L-methionine biosynthesis via de novo pathway in Shigella sonnei (strain Ss046)

Class: Amino-acid biosynthesis

Sub-pathway: L-methionine from L-homocysteine (MetE route)
Step 1 of 1: 5-methyltetrahydropteroyltriglutamate--homocysteine methyltransferase, gene metE (SSON_4003), UniProt Q3YVD7, EC 2.1.1.14
  5-methyltetrahydropteroyltri-L-glutamate + L-homocysteine = tetrahydropteroyltri-L-glutamate + L-methionine [RHEA:21196]
  Cofactors: Zn(2+)
  Evidence for the pathway: by sequence model

Sub-pathway: O-succinyl-L-homoserine from L-homoserine
Step 1 of 1: Homoserine O-succinyltransferase, gene metAS (SSON_4185), UniProt Q3YUX6, EC 2.3.1.46
  L-homoserine + succinyl-CoA = O-succinyl-L-homoserine + CoA [RHEA:22008]
  Location: Cytoplasm
  Evidence for the pathway: by sequence model
